glycine dehydrogenase (cyanide-forming)
EC 1.4.99.5
Class: Oxidoreductases > Acting on the CH-NH2 group of donors > With unknown physiological acceptors
Systematic name: glycine:acceptor oxidoreductase (hydrogen-cyanide-forming)
Also called: hydrogen cyanide synthase; HCN synthase

[Reaction]
  glycine + 2 acceptor = hydrogen cyanide + CO2 + 2 reduced acceptor

[Reactions in KEGG]
  Glycine + 2 Acceptor <=> Cyanide ion + CO2 + 2 Reduced acceptor + H+ (R00374)
  Glycine + 2 Acceptor <=> Hydrogen cyanide + CO2 + 2 Reduced acceptor (R05704)

[Substrates]
  glycine; acceptor

[Products]
  hydrogen cyanide; CO2; reduced acceptor

[Pathways]
  Cyanoamino acid metabolism (map00460)
  Metabolic pathways (map01100)
  Biosynthesis of secondary metabolites (map01110)

[Comment]
  The enzyme from Pseudomonas sp. contains FAD. The enzyme is membrane-bound, and the 2-electron acceptor is a component of the respiratory chain. The enzyme can act with various artificial electron acceptors, including phenazine methosulfate.

[Orthologs]
  hydrogen cyanide synthase HcnB (hcnB, K10815)
  hydrogen cyanide synthase HcnA (hcnA, K10814)
  hydrogen cyanide synthase HcnC (hcnC, K10816)

[History]
  EC 1.4.99.5 created 2002

[References]
  Wissing F. Cyanide production from glycine by a homogenate from a Pseudomonas species. J Bacteriol 121:695-9 (1975) PMID:234422
  Castric PA. Glycine metabolism by Pseudomonas aeruginosa: hydrogen cyanide biosynthesis. J Bacteriol 130:826-31 (1977) PMID:233722
  Laville J et al. Characterization of the hcnABC gene cluster encoding hydrogen cyanide synthase and anaerobic regulation by ANR in the strictly aerobic biocontrol agent Pseudomonas fluorescens CHA0. J Bacteriol 180:3187-96 (1998) PMID:9620970
  Blumer C and Haas D. Mechanism, regulation, and ecological role of bacterial cyanide biosynthesis. Arch Microbiol 173:170-7 (2000) PMID:10763748
